Map2k2: innate immunity interactions
Curated in InnateDB. Organism: Mus musculus.

- Complex of 3 interactors (physical association). anti tag coimmunoprecipitation, PMID 12932319
- Complex of 6 interactors (physical association). anti tag coimmunoprecipitation, fibroblast, PMID 17174095
- Complex of 6 interactors (physical association). anti tag coimmunoprecipitation, fibroblast, embryonic fibroblast cell line, PMID 15121859